Pathway figure: Branched-chain amino acid metabolism, proposed citramalate pathway, and routes to ester biosynthesis
Paper: Citramalate synthase yields a biosynthetic pathway for isoleucine and straight- and branched-chain ester formation in ripening apple fruit. Nobuko Sugimoto, et al. Proc Natl Acad Sci U S A. 2021 Jan 19;118(3):e2009988118. PMC7826400, F1

Caption: Branched-chain amino acid metabolism, proposed citramalate pathway, and routes to ester biosynthesis. Citramalate-dependent pathway (in red) and its contribution to straight- and branched-chain ester biosynthesis. Adapted from Sugimoto et al. (). The long dashed lines indicate feedback inhibition. The short dashed lines indicate not all reactions shown. Abbreviations: AAT, alcohol acyl-CoA transferase; ADH, alcohol dehydrogenase; BCAT, branched-chain amino transferase; BCKDC, branched-chain α-ketoacid decarboxylase; BCKDH, branched-chain α-ketoacid dehydrogenase; CMS, citramalate synthase; IPMDH, 3-isopropylmalate dehydrogenase; IPMI, 2-isopropylmalate isomerase; IPMS, 2-isopropylmalate synthase. An asterisk indicates the gene has been previously found in bacteria, but not in plants. The double asterisk indicates activity previously given the trivial name of 2-ethylmalate synthase (). Hydrogens in carbon–hydrogen bonds are not shown. Carbons derived from the C-1 and C-2 positions of acetyl-CoA are, respectively, indicated with open and solid symbols adjacent to the carbon atoms.
